Regulon: CAMTA3 regulon
Species: Arabidopsis thaliana
Database: ATRM (Arabidopsis Transcriptional Regulatory Map)
Regulator gene: AT2G22300, serine/threonine protein kinase 1

Activated targets (1):
- CBF2 (AT4G25470), C-repeat/DRE binding factor 2: PMID 19270185, 19270186

Repressed targets (1):
- EDS1 (AT3G48090), alpha/beta-Hydrolases superfamily protein: PMID 20377697
